aloesone biosynthesis I

Source: MetaCyc pathway diagram

Identifier: PWY-4801

Processes:
1. 6 H+ + acetyl-CoA + 6 malonyl-CoA => 7 CO2 + aloesone + H2O + 7 coenzyme A
   catalysed by: aloesone synthase
